Left side:
- acetate (inside): CHEBI:30089; formula C2H3O2, charge -1; SMILES CC(=O)[O-]
- Na(+) [sodium(1+)] (inside): CHEBI:29101; formula Na, charge 1; SMILES [Na+]
Right side:
- acetate (outside): CHEBI:30089; formula C2H3O2, charge -1; SMILES CC(=O)[O-]
- Na(+) [sodium(1+)] (outside): CHEBI:29101; formula Na, charge 1; SMILES [Na+]
Reaction SMILES (left to right): CC(=O)[O-].[Na+]>>CC(=O)[O-].[Na+]
Status: approved, transport across a membrane, chemically balanced.

Literature: PMID:33668649, PMID:33343547, PMID:14563880

These participants make up RHEA:27814: acetate(in) + Na(+)(in) = acetate(out) + Na(+)(out)
Cross-references: Reactome R-HSA-429749.5; EcoCyc RXN0-1981; MetaCyc RXN0-1981
